Possible Homo sapiens genes, matched automatically to the figure's text: TH, CA1, BCR, LAT, SPR, CAT, RHO

Caption: MetaCore pathway analysis of the coexpression gene network of proteasome 20S subunit alpha 8 (PSMA8) in breast cancer patients. We used the MetaCore platform to analyze genes coexpressed with PSMA8 from the associated METABRIC and TCGA datasets, and downstream pathway analyses revealed that “mmune response_NF-AT in immune response” participates in breast cancer development.
Paper: Prognostic and Genomic Analysis of Proteasome 20S Subunit Alpha (PSMA) Family Members in Breast Cancer. Chung-Chieh Chiao, et al. Diagnostics (Basel). 2021 Dec;11(12):2220. PMC8699889, F12
Pathway figure: Prognostic and Genomic Analysis of Proteasome 20S Subunit Alpha (PSMA) Family Members in Breast Cancer
